Carbon Dioxide
Fundulus heteroclitus, Comparative Toxicogenomics Database, MeSH D002245

Interactions in context:
- MIP protein results in increased transport of Carbon Dioxide (PMID 11705786)
